beta-Naphthoflavone
Poeciliopsis lucida, Comparative Toxicogenomics Database, MeSH D019324

Beta-Naphthoflavone results in increased expression of mRNA:
- ABCC2, CYP1A (PMID 23064032)

Beta-Naphthoflavone results in decreased activity of protein:
- CYP1A (PMID 23064032)

Beta-Naphthoflavone results in increased activity of protein:
- CYP1A (PMID 23064032)
